Curated chemical-gene interactions, Comparative Toxicogenomics Database
Organism: Rattus norvegicus

The compound results in increased activity of protein:
- Casp9 (PMID 26318906)

Interactions in context:
- the compound inhibits the reaction [Doxorubicin results in increased activity of CASP9 protein] (PMID 26318906)
- the compound inhibits the reaction [Doxorubicin results in increased expression of and results in decreased phosphorylation of and affects the localization of SHC1 protein] (PMID 26318906)

Compound: hispidin (MeSH C007946)
